N6-(Delta2-Isopentenyl)-adenine
KEGG compound C04083
Also called: N6-(3-Methylbut-2-enyl)adenine; 6-(gamma,gamma-Dimethylallylamino)purine; N6-Dimethylallyladenine; N6-Prenyladenine

## Properties
* Formula: C10H13N5
* Exact mass: 203.1171
* Mol weight: 203.24

## Reactions
* S-Adenosyl-L-methionine + N6-(Delta2-Isopentenyl)-adenine <=> 5'-Methylthioadenosine + Discadenine (R03726, EC 2.5.1.24)
* N6-(Delta2-Isopentenyl)-adenine + H2O + Acceptor <=> Adenine + 3-Methyl-2-butenal + Reduced acceptor (R05708, EC 1.5.99.12)
* N6-(Delta2-Isopentenyl)-adenine + [Reduced NADPH---hemoprotein reductase] + Oxygen <=> Zeatin + [Oxidized NADPH---hemoprotein reductase] + H2O (R08068)
* Isopentenyl adenosine + H2O <=> N6-(Delta2-Isopentenyl)-adenine + D-Ribose (R08072)

## Pathways
* Zeatin biosynthesis (map00908)
* Biosynthesis of secondary metabolites (map01110)
* Plant hormone signal transduction (map04075)

## Classification
* Pesticides > Pesticides > Plant growth regulators > Cytokinins

## Cross-references
* CAS: 2365-40-4
* PubChem: 6776
* ChEBI: 17660
* KNApSAcK: C00000094
* PDB-CCD: ZIP[PDBj]
* J-GLOBAL: J120.788A
